# tlr9 toll
Organism: Homo sapiens
Source: HPMR, functional category of intercellular communication
Parent category: receptor

Members (5):
- TLR3, TLR5, TLR7, TLR8, TLR9